Prl3b1 (MGI:MGI:97607)
GO-CAM causal activity model. Organism: Mus musculus.

Other statements:
- Prl3b1 (located in extracellular region (part of placenta)) [PMID 7720652]